EC 3.4.19.3: pyroglutamyl-peptidase I (BRENDA) (part 1 of 4)
Reaction: release of an N-terminal pyroglutamyl group from a polypeptide, the second amino acid generally not being Pro
Class: Hydrolases > Acting on peptide bonds (peptidases) > Omega peptidases
Synonyms: PCP, 5-oxoprolyl-peptidase, pyrrolidone-carboxylate peptidase, pyroglutamyl aminopeptidase, aminopeptidase, pyroglutamate, pyrrolidonyl peptidase, pyrrolidonecarboxy peptidase, L-pyrrolidonecarboxylate peptidase, pyroglutamate aminopeptidase, pyroglutamidase, pyrrolidonecarboxylyl peptidase, EC 3.4.11.8, pyroglutamylaminopeptidase, PYRase, pyrrolidone carboxyl peptidase, PAP, PPI, PAP-I, PAP1, PGPEP1, PGP-1, pyrrolidone carboxypeptidase type I, pyroglutamyl aminopeptidase I, PCP-0SH, cysteine-free PCP, pyroglutamyl peptidase type-1, pyroglutamyl type I aminopeptidase, PGAP, pyroglutamyl peptidase I, PGP I, pyroglutamyl-peptidase 1, pyrrolidone carboxyeptidase, PYR, pyrrolidonyl arylamidase
MetaCyc pathways: 5-oxo-L-proline metabolism

Protein in Bacillus amyloliquefaciens: studied in [O'Connor 1985b, Tsuru 1984, Fujiwara 1981a, Fujiwara 1981b, Fujiwara 1980, Fujiwara 1979, Tsuru 1978, Odagaki 1999, Ogasahara 1998, Gallagher 1998, Kabashima 2001, Ito 2001]; recombinantly expressed in Escherichia coli [Schilling 2002]
Natural substrates and products in Bacillus amyloliquefaciens: pyroglutamyl-peptide + H2O -> pyroglutamate + peptide (the enzyme is able to specifically remove the amino-terminal pyroglutamyl residue protecting proteins or peptides from aminopeptidases) [Ito 2001]
Substrates and products in Bacillus amyloliquefaciens: luteinizing-hormone-releasing hormone + H2O -> ? [Tsuru 1984, Fujiwara 1979]; neurotensin + H2O -> pyroglutamate + Leu-Tyr-Glu-Asn-Lys-Pro-Ag-Arg-Pro-Tyr-Ile-Leu [Tsuru 1984, Fujiwara 1979]; thyroliberin-releasing hormone + H2O -> ? [Tsuru 1984]; bradykinin potentiator + H2O -> pyroglutamate + ? [Fujiwara 1979]; Glu(OMe)2-litorin + H2O -> pyroglutamate + ? [Fujiwara 1979]; L-pyroglutamyl-L-Ile + H2O -> L-pyroglutamate + L-Ile [Fujiwara 1979]; L-pyroglutamyl-L-Thr + H2O -> L-pyroglutamate + L-Thr [Fujiwara 1979]; litorin + H2O -> pyroglutamate + Gln-Trp-Ala-Val-Gly-His-Phe-Met-NH2 (frog litorin) [Fujiwara 1979]; slight activity toward L-pyroglutamyl-D-amino acids, inert toward L-pyroglutamyl-L-Pro [Fujiwara 1979]; physalaemin + H2O -> pyroglutamate + Ala-Asp-Pro-Asn-Lys-Phe-Tyr-Gly-Leu-Met-NH2 [Fujiwara 1979]; pyroglutamyl-Ala + H2O -> pyroglutamate + Ala [Fujiwara 1979, Tsuru 1978]; pyroglutamyl-Arg + H2O -> pyroglutamate + Arg [Fujiwara 1979]; pyroglutamyl-Asp + H2O -> pyroglutamate + Asp [Fujiwara 1979]; pyroglutamyl-Glu + H2O -> pyroglutamate + Glu [Fujiwara 1979]; pyroglutamyl-Gly + H2O -> pyroglutamate + Gly [Fujiwara 1979]; pyroglutamyl-His + H2O -> pyroglutamate + His [Fujiwara 1979]; pyroglutamyl-Ile + H2O -> pyroglutamate + Ile [Fujiwara 1979]; pyroglutamyl-Leu + H2O -> pyroglutamate + Leu [Fujiwara 1979]; pyroglutamyl-Lys + H2O -> pyroglutamate + Lys [Fujiwara 1979]; pyroglutamyl-Met + H2O -> pyroglutamate + Met [Fujiwara 1979]; pyroglutamyl-Phe + H2O -> pyroglutamate + Phe [Fujiwara 1979]; pyroglutamyl-Ser + H2O -> pyroglutamate + Ser [Fujiwara 1979]; pyroglutamyl-Thr + H2O -> pyroglutamate + Thr [Fujiwara 1979]; pyroglutamyl-Trp + H2O -> pyroglutamate + Trp [Fujiwara 1979]; pyroglutamyl-Tyr + H2O -> pyroglutamate + Tyr [Fujiwara 1979]; pyroglutamyl-Val + H2O -> pyroglutamate + Val [Fujiwara 1979]; pyroglutamyl-4-methylumbelliferyl ester + H2O -> ? [Tsuru 1978]; pyroglutamyl-D-Ala + H2O -> pyroglutamate + D-Ala [Tsuru 1978]; pyroglutamyl-D-Leu + H2O -> pyroglutamate + D-Leu [Tsuru 1978]; L-pyroglutamyl-beta-naphthylamide + H2O -> L-pyroglutamate + beta-naphthylamine [Kabashima 2001, Ito 2001]; the molecular recognition of pyroglutamic acid is achieved through two hydrogen bonds and an insertion in the hydrophobic pocket. In the pocket Phe10 is more important to the hydrophobic interaction than is Phe142 and furthermore Phe13 serves as an induced fit mechanism [Ito 2001]
Metals and ions in Bacillus amyloliquefaciens: CaCl2 (1 mM, weak activation) [Tsuru 1978]; FeCl2 (1 mM, weak activation) [Tsuru 1978]; FeCl3 (1 mM, weak activation) [Tsuru 1978]; MgCl2 (1 mM, weak activation) [Tsuru 1978]; MnCl2 (1 mM, weak activation) [Tsuru 1978]
Inhibitors (-) in Bacillus amyloliquefaciens: Cd2+ [O'Connor 1985b, Gallagher 1998]; Cu2+ [O'Connor 1985b]; 5,5'-dithiobis(2-nitrobenzoic acid) (activity is restored by 2-mercaptoethanol) [Tsuru 1984]; Nalpha-benzyloxycarbonyl-L-pyroglutamyl chloromethylketone [Tsuru 1984, Fujiwara 1981a, Fujiwara 1981b]; PCMB [Tsuru 1984, Fujiwara 1981b, Tsuru 1978]; Nalpha-benzyloxycarbonyl-L-pyroglutamyl chloromethylketone (inactive towards the D-isomer) [Fujiwara 1980]; PCMB (reversible reactivation by mercaptoethanol) [Fujiwara 1980]; Cd2+ (CdCl2) [Tsuru 1978]; Cu2+ (CuCl2) [Tsuru 1978]; DFP [Tsuru 1978]; Hg2+ (HgCl2) [Tsuru 1978]; L-pyroglutamate (weak) [Tsuru 1978]; N-bromosuccinimide [Tsuru 1978]; Ni2+ (NiSO4, weak) [Tsuru 1978]; Sodium tetrathionate [Tsuru 1978]; Hg2+ [Gallagher 1998]; pyroglutaminal [Ito 2001]
KM in Bacillus amyloliquefaciens: 0.49 mM for luteinizing-hormone-releasing hormone [Tsuru 1984]; 0.59 mM for thyroliberin-releasing hormone [Tsuru 1984]; 1.91 mM for neurotensin [Tsuru 1984]; 0.09 mM for L-pyroglutamyl-Val [Fujiwara 1979]; 0.1 mM for L-pyroglutamyl-Phe [Fujiwara 1979]; 0.11 mM for L-pyroglutamyl-Trp [Fujiwara 1979]; 0.13 mM for L-pyroglutamyl-Met [Fujiwara 1979]; 0.14 mM for L-pyroglutamyl-Leu [Fujiwara 1979]; 0.14 mM for L-pyroglutamyl-L-Ile [Fujiwara 1979]; 0.15 mM for L-pyroglutamyl-Ser [Fujiwara 1979]; 0.2 mM for L-pyroglutamyl-Gly [Fujiwara 1979]; 0.2 mM for L-pyroglutamyl-Lys [Fujiwara 1979]; 0.2 mM for L-pyroglutamyl-Tyr [Fujiwara 1979]; 0.23 mM for L-pyroglutamyl-Glu [Fujiwara 1979]; 0.23 mM for L-pyroglutamyl-His [Fujiwara 1979]; 0.24 mM for L-pyroglutamyl-L-Thr [Fujiwara 1979]; 0.25 mM for L-pyroglutamyl-Ala [Fujiwara 1979]; 0.29 mM for L-pyroglutamyl-Arg [Fujiwara 1979]; 0.29 mM for L-pyroglutamyl-Asp [Fujiwara 1979]; 0.18 mM for L-pyroglutamyl-beta-naphthylamide (pH 7.0, 37°C, mutant enzyme C68S/S185C) [Kabashima 2001]; 0.18 mM for L-pyroglutamyl-beta-naphthylamide (pH 7.0, 37°C, mutant enzyme S185C) [Kabashima 2001]; 0.25 mM for L-pyroglutamyl-beta-naphthylamide (pH 7.0, 37°C, wild-type enzyme) [Kabashima 2001]; 0.17 mM for L-pyroglutamyl-beta-naphthylamide (pH 7.0, 37°C, mutant enzyme F142Y) [Ito 2001]; 0.2 mM for L-pyroglutamyl-beta-naphthylamide (pH 7.0, 37°C, mutant enzyme F13Y) [Ito 2001]; 0.21 mM for L-pyroglutamyl-beta-naphthylamide (pH 7.0, 37°C, wild-type enzyme) [Ito 2001]; 0.55 mM for L-pyroglutamyl-beta-naphthylamide (pH 7.0, 37°C, mutant enzyme F142A) [Ito 2001]; 0.76 mM for L-pyroglutamyl-beta-naphthylamide (pH 7.0, 37°C, mutant enzyme F10Y) [Ito 2001]; 1.46 mM for L-pyroglutamyl-beta-naphthylamide (pH 7.0, 37°C, mutant enzyme F142Y) [Ito 2001]
kcat in Bacillus amyloliquefaciens: 7.2 s-1 for luteinizing-hormone-releasing hormone [Tsuru 1984]; 21 s-1 for thyroliberin-releasing hormone [Tsuru 1984]; 26.3 s-1 for neurotensin [Tsuru 1984]; 641 s-1 for L-pyroglutamyl-beta-naphthylamide (pH 7.0, 37°C, mutant enzyme C68S/S185C) [Kabashima 2001]; 770 s-1 for L-pyroglutamyl-beta-naphthylamide (pH 7.0, 37°C, mutant enzyme S185C) [Kabashima 2001]; 785 s-1 for L-pyroglutamyl-beta-naphthylamide (pH 7.0, 37°C, wild-type enzyme) [Kabashima 2001]; 0.5 s-1 for L-pyroglutamyl-beta-naphthylamide (pH 7.0, 37°C, mutant enzyme F142A) [Ito 2001]; 0.8 s-1 for L-pyroglutamyl-beta-naphthylamide (pH 7.0, 37°C, mutant enzyme F142Y) [Ito 2001]; 54.7 s-1 for L-pyroglutamyl-beta-naphthylamide (pH 7.0, 37°C, mutant enzyme F10Y) [Ito 2001]; 163 s-1 for L-pyroglutamyl-beta-naphthylamide (pH 7.0, 37°C, mutant enzyme F13Y) [Ito 2001]; 210 s-1 for L-pyroglutamyl-beta-naphthylamide (pH 7.0, 37°C, mutant enzyme F142Y) [Ito 2001]; 319 s-1 for L-pyroglutamyl-beta-naphthylamide (pH 7.0, 37°C, wild-type enzyme) [Ito 2001]
Variants in Bacillus amyloliquefaciens: C68S/S185C (the ratio of turnover number to Km-value for the substrate L-pyroglutamyl-beta-naphthylamide is 1.3fold higher than the value of the wild-type enzyme. The disulfide bridge between the substituted C185 bonds two subunits, additional 60000 Da band detected by SDS-PAGE. Thermal stability is increased by about 30°C compared to wild-type enzyme) [Kabashima 2001]; S185C (the ratio of turnover number to Km-value for the substrate L-pyroglutamyl-beta-naphthylamide is 1.4fold higher than the value of the wild-type enzyme. The disulfide bridge between the substituted C185 bonds two subunits, additional 60000 Da band detected by SDS-PAGE. The mutant enzyme is more stable than the wild-type enzyme at pH 4.0 and at pH 12.0. Thermal stability is increased by about 30°C compared to wild-type enzyme) [Kabashima 2001]; F10Y (the ratio of turnover number to Km-value is 4.6% of the wild-type value) [Ito 2001]; F13A (the ratio of turnover number to Km-value is 0.04% of the wild-type value) [Ito 2001]; F13Y (the ratio of turnover number to Km-value is 51.5% of the wild-type value) [Ito 2001]; F142A (the ratio of turnover number to Km-value is 0.06% of the wild-type value) [Ito 2001]; F142Y (the ratio of turnover number to Km-value is 81.3% of the wild-type value) [Ito 2001]
Subunits in Bacillus amyloliquefaciens: trimer (3 * 24000, SDS-PAGE) [Tsuru 1984, Tsuru 1978]; x * 30000, wild-type enzyme, 3 bands of 30000 Da and of 60000 Da are detected in mutant enzymes S185C and C68S/S185C, SDS-PAGE in presence and in absence of 2-mercaptoethanol [Kabashima 2001]
Molecular weight in Bacillus amyloliquefaciens: 24000 Da (3 * 24000, SDS-PAGE) [Tsuru 1984, Tsuru 1978]; 72000 Da (gel filtration) [Tsuru 1984, Tsuru 1978]; 30000 Da (x * 30000, wild-type enzyme, 3 bands of 30000 Da and of 60000 Da are detected in mutant enzymes S185C and C68S/S185C, SDS-PAGE in presence and in absence of 2-mercaptoethanol) [Kabashima 2001]
pH optimum in Bacillus amyloliquefaciens: 7.5 [Tsuru 1984]; 7-8 [Tsuru 1978]
pH range in Bacillus amyloliquefaciens: 5.5-10 (pH 5.5: about 50% of maximal activity, pH 10.0: about 65% of maximal activity) [Tsuru 1978]
Temperature optimum in Bacillus amyloliquefaciens: 50 °C [Tsuru 1978]
pH stability in Bacillus amyloliquefaciens: 7-8 (stable in presence of 5 mM EDTA and 5 mM 2-mercaptoethanol) [Tsuru 1984]; 7-8 (30°C, stable in presence of 5 mM EDTA and 2-mercaptoethanol) [Tsuru 1978]
Thermal stability in Bacillus amyloliquefaciens: 40 °C (pH 7, 30 min, 5 mM EDTA and 2-mercaptoethanol, stable) [Tsuru 1978]; 30 °C (pH 7.0, 30 min, about 5% loss of activity of wild-type enzyme and of mutant enzyme S185C) [Kabashima 2001]; 40 °C (pH 7.0, 30 min, about 30% loss of activity of wild-type enzyme, about 5% loss of activity of mutant enzyme S185C and mutant enzyme C68S/S185C) [Kabashima 2001]; 50 °C (pH 7.0, 30 min, about 95% loss of activity of wild-type enzyme, about 10% loss of activity of mutant enzyme S185C and mutant enzyme C68S/S185C) [Kabashima 2001]; 75 °C (pH 7.0, 30 min, about 65% loss of activity of mutant enzyme S185C and about 80% loss of activity of mutant enzyme C68S/S185C) [Kabashima 2001]; 80 °C (pH 7.0, 30 min, complete loss of activity of mutant enzyme S185C and mutant enzyme C68S/S185C) [Kabashima 2001]
Stability in Bacillus amyloliquefaciens: 2-mercaptoethanol and EDTA stabilize [Tsuru 1978]
Storage in Bacillus amyloliquefaciens: -20°C, pH 7, in presence of 5 mM EDTA and 5 mM 2-mercaptoethanol, stable for 3 months [Tsuru 1978]; 4°C, pH 7, in presence of 5 mM EDTA and 5 mM 2-mercaptoethanol, less than 50% loss of activity [Tsuru 1978]
Crystal structure in Bacillus amyloliquefaciens: crystallographic analysis of enzyme-inhibitor complex with pyroglutaminal and of the mutant enzyme F142, hanging drop vapour diffusion method [Ito 2001]
Cloning in Bacillus amyloliquefaciens: mutant enzymes S185C and C68S/S185C expressed in Escherichia coli [Kabashima 2001]; expression of mutant enzmyes F10Y, F10A, F13Y, F13A, F142Y and F142A [Ito 2001]
Purification in Bacillus amyloliquefaciens: purification of mutant enzmyes F10Y, F10A, F13Y, F13A, F142Y and F142A [Ito 2001]
Application in Bacillus amyloliquefaciens: analysis (pyroglutamyl aminopeptidase is an auxiliary enzyme in a spectrometric assay for glutaminyl cyclase activity. It is a fast, continuous, and reliable determination of glutaminyl cyclase activity, even in the presence of ammonium ions, during the course of protein purification and enzymatic analysis) [Schilling 2002]

Protein in Rattus norvegicus: studied in [Taylor 1978, Bharadwaj 1992, Awade 1994, Sanchez 1996, Ramirez 1992, Ramirez 1991, Charli 1989, Scharfmann 1989, Court 1987, Vargas 1987, de Gandarias 2000, Larrinaga 2005, Abe 2004a, Carrera 2005]; Pgpep1 (Q76IC5) [Abe 2004b]; male Wistar rats [Zambotti-Villela 2007]; male sprague-dawley rats [Agirregoitia 2007]
Natural substrates and products in Rattus norvegicus: the enzyme appears to play an important role in the activation and inactivation of many N-terminal pyroglutamyl-terminating peptides [Awade 1994]; pyroglutamyl peptidase I levels and their left-right distribution in the rat retina and hypothalamus are influenced by light-dark conditions [Sanchez 1996]; diurnal variation and left-right distribution of pyroglutamyl peptidase I activity in the rat brain and retina [Ramirez 1991]; thyrotrophin releasing hormone -> ? [Charli 1989]; the enzyme might not be dominantly involved in the degradation of thyrotropin-releasing hormone in rats [Abe 2004b]
Substrates and products in Rattus norvegicus: thyroliberin + H2O -> pyroglutamate + His-Pro-NH2 [Taylor 1978, Scharfmann 1989, Court 1987, Vargas 1987]; pyroglutamyl-beta-naphthylamide + H2O -> pyroglutamate + beta-naphthylamine [Bharadwaj 1992]; L-pyroglutamyl-beta-naphthylamide + H2O -> L-pyroglutamate + beta-naphthylamine [de Gandarias 2000]; 4(R)-N-(2-nitroxyethyl)-2-oxothiazolidine-4-carboxamide + H2O -> L-2-oxothiazolidine-4-carboxylic acid + ? [Abe 2004a]; L-2-oxoimidazolidine-4-carboxyl-L-Ala + H2O -> ? [Abe 2004a]; L-2-oxooxazolidine-4-carboxyl-aminoethylnitrate + H2O -> ? [Abe 2004a]; L-2-oxooxazolidine-4-carboxyl-L-Ala + H2O -> ? [Abe 2004a]; L-2-oxothiazolidine-4-carboxyl-D-2-aminopropylnitrate + H2O -> ? [Abe 2004a]; L-2-oxothiazolidine-4-carboxyl-ethanolamine + H2O -> ? [Abe 2004a]; L-2-oxothiazolidine-4-carboxyl-L-2-aminopropylnitrate + H2O -> ? [Abe 2004a]; L-2-oxothiazolidine-4-carboxyl-L-Ala + H2O -> ? [Abe 2004a]; L-pyroglutamyl-aminoethylnitrate + H2O -> ? [Abe 2004a]; L-pyroglutamyl-L-Ala + H2O -> L-pyroglutamate + L-Ala [Abe 2004a]; L-pyroglutamyl-p-nitroanilide + H2O -> L-pyroglutamate + p-nitroaniline [Abe 2004b]; thyrotropin-releasing hormone + H2O -> ? [Abe 2004b, Agirregoitia 2007]; pyroglutamyl-2-naphthylamide + H2O -> pyroglutamate + 2-naphthylamine [Carrera 2005]; L-pyroglutamyl-beta-naphthylamide + H2O -> L-pyroglutamate + beta-naphtylamine [Agirregoitia 2007]
Activators (+) in Rattus norvegicus: EDTA (stimulates) [Bharadwaj 1992]; glucose (alters the hypothalamic activity of soluble PAP-I) [Zambotti-Villela 2007]; Insulin (alters the hypothalamic activity of soluble PAP-I) [Zambotti-Villela 2007]; dithiothreitol [Agirregoitia 2007]
Inhibitors (-) in Rattus norvegicus: 1,10-phenanthroline [Taylor 1978]; Cu2+ (CuCl2) [Taylor 1978]; EDTA [Taylor 1978]; EGTA [Taylor 1978]; Hg2+ (HgCl2) [Taylor 1978]; Luteinizing hormone-releasing hormone (inhibits hydrolysis of thyrotropin-releasing hormone) [Taylor 1978]; pyroglutamyl-His methyl ester (inhibits hydrolysis of thyrotropin-releasing hormone) [Taylor 1978]; pyroglutamyl-L-dopa-Pro-NH2 (inhibits hydrolysis of thyrotropin-releasing hormone) [Taylor 1978]; acetamide [Bharadwaj 1992]; Cu2+ (strong, even at 0.5 mM) [Bharadwaj 1992]; EDTA (95% stimulation at pH 8.0, no effect at pH 6.5) [Bharadwaj 1992]; Fe3+ (0.5 mM, strong) [Bharadwaj 1992]; Zn2+ (strong, even at 0.5 mM) [Bharadwaj 1992]; amastatin (inhibits soluble PAP-I in the hippocampus by 12.5% and in the hypothalamus by 13.8%. Does not inhibit membrane-bound PAP-I) [Zambotti-Villela 2007]; bestatin (inhibits soluble PAP-I in the hippocampus by 14.8% and in the hypothalamus by 14.4%. Inhibition of membrane-bound PAP-I in the hypothalamus by 8.8%) [Zambotti-Villela 2007]; not inhibited by phenyl methyl sulphonyl fluoride. 28% reduced activity of soluble PAP-I and 40-45% reduced activity of membrane-bound PAP-I in both the hippocampus and hypothalamus of streptozotocin-diabetic rats. Changes can be mitigated by concomitant treatment with insulin [Zambotti-Villela 2007]; puromycin (inhibits soluble PAP-I in the hippocampus by 15.5% and in the hypothalamus by 42.5%. Inhibition of membrane-bound PAP-I in the hippcampus by 11.5%) [Zambotti-Villela 2007]; Zn2+ (inhibits soluble PAP-1 in the hippocampus and hypothalamus, does not inhibit membrane-bound PAP-I) [Zambotti-Villela 2007]
KM in Rattus norvegicus: 0.05 mM for thyrotrophic hormone releasing hormone [Taylor 1978]; 0.057 mM for L-pyroglutamyl-L-Ala (37°C, pH 7.4) [Abe 2004a]; 0.14 mM for L-pyroglutamyl-aminoethylnitrate (37°C, pH 7.4) [Abe 2004a]; 0.42 mM for L-2-oxoimidazolidine-4-carboxyl-L-Ala (37°C, pH 7.4) [Abe 2004a]; 0.43 mM for L-2-oxothiazolidine-4-carboxyl-L-Ala (37°C, pH 7.4) [Abe 2004a]; 0.55 mM for 4(R)-N-(2-nitroxyethyl)-2-oxothiazolidine-4-carboxamide (37°C, pH 7.4) [Abe 2004a]; 0.57 mM for L-2-oxothiazolidine-4-carboxyl-L-2-aminopropylnitrate (37°C, pH 7.4) [Abe 2004a]; 0.62 mM for L-2-oxothiazolidine-4-carboxyl-ethanolamine (37°C, pH 7.4) [Abe 2004a]; 0.71 mM for L-2-oxooxazolidine-4-carboxyl-L-Ala (37°C, pH 7.4) [Abe 2004a]; 1.43 mM for L-2-oxothiazolidine-4-carboxyl-D-2-aminopropylnitrate (37°C, pH 7.4) [Abe 2004a]; 1.53 mM for L-2-oxooxazolidine-4-carboxyl-aminoethylnitrate (37°C, pH 7.4) [Abe 2004a]; 0.054 mM for L-pyroglutamyl-p-nitroanilide (37°C, pH 7.4) [Abe 2004b]; 0.056 mM for thyrotropin-releasing hormone (37°C, pH 7.4) [Abe 2004b]
kcat in Rattus norvegicus: 0.9 s-1 for L-2-oxothiazolidine-4-carboxyl-ethanolamine (37°C, pH 7.4) [Abe 2004a]; 1.5 s-1 for L-2-oxothiazolidine-4-carboxyl-D-2-aminopropylnitrate (37°C, pH 7.4) [Abe 2004a]; 2.3 s-1 for 4(R)-N-(2-nitroxyethyl)-2-oxothiazolidine-4-carboxamide (37°C, pH 7.4) [Abe 2004a]; 3.2 s-1 for L-2-oxothiazolidine-4-carboxyl-L-2-aminopropylnitrate (37°C, pH 7.4) [Abe 2004a]; 3.4 s-1 for L-2-oxothiazolidine-4-carboxyl-L-Ala (37°C, pH 7.4) [Abe 2004a]; 3.5 s-1 for L-pyroglutamyl-aminoethylnitrate (37°C, pH 7.4) [Abe 2004a]; 3.6 s-1 for L-2-oxoimidazolidine-4-carboxyl-L-Ala (37°C, pH 7.4) [Abe 2004a]; 3.7 s-1 for L-pyroglutamyl-L-Ala (37°C, pH 7.4) [Abe 2004a]; 7.6 s-1 for L-2-oxooxazolidine-4-carboxyl-aminoethylnitrate (37°C, pH 7.4) [Abe 2004a]; 8.1 s-1 for L-2-oxooxazolidine-4-carboxyl-L-Ala (37°C, pH 7.4) [Abe 2004a]
Localisation in Rattus norvegicus: membrane [Charli 1989, Zambotti-Villela 2007]; membrane bound to [Vargas 1987]; cytosol (activity is high from embryonic day 22 until postnatal Day 9, and afterwards decreases) [de Gandarias 2000]; soluble (activity is low until postnatal Day 9, with a peak at postnatal Day 2, and the activity increases at postnatal day 15. In later stages there are not significant changes of synaptosomal activity) [de Gandarias 2000]; cytosol [Abe 2004b]; soluble [Zambotti-Villela 2007, Agirregoitia 2007]; particulate form shows lower activity levels than the soluble form [Agirregoitia 2007]
Source tissue in Rattus norvegicus: serum [Taylor 1978, Awade 1994]; submandibular gland [Bharadwaj 1992]; brain [Awade 1994, Ramirez 1991, Charli 1989, Court 1987, Vargas 1987, Abe 2004b, Zambotti-Villela 2007]; liver [Awade 1994, Scharfmann 1989]; hypothalamus [Sanchez 1996, Carrera 2005, Zambotti-Villela 2007]; retina [Sanchez 1996, Ramirez 1992, Ramirez 1991]; brain high levels in adenohypophysis [Ramirez 1992]; brain (synaptosomal fraction) [de Gandarias 2000]; brain (highest activity in the synaptosomal and myelinic fractions) [Larrinaga 2005]; renal proximal tubule [Abe 2004b]; activity dysregulation at different local and systemic levels may participate in the initiation, promotion and progression of breast cancer induced in rat by N-methyl nitrosourea through the increase of gonadotropin-releasing hormone [Carrera 2005]; ovary [Carrera 2005]; pituitary gland (anterior and posterior pituitary) [Carrera 2005]; thyroid gland [Carrera 2005]; hippocampus [Zambotti-Villela 2007]; adult [Agirregoitia 2007]; brain (in the cortex, activity of soluble PGP I and particulate PGP I decreases 5fold and 4fold, respectively, from the embryo to the adult) [Agirregoitia 2007]; embryo [Agirregoitia 2007]; heart (high levels of of soluble PGP I activity during the initial moments of development, in the fourth postnatal day activity starts to decrease until adulthood. Activity of the particulate form shows lowest values, during the first 20 days of life a significant decrease takes place, from this moment activity remains constant. No significant changes in activity of the particulate form) [Agirregoitia 2007]; kidney (highest levels of soluble PGP I in all developmental stages, significant increase until 4 postnatal days, afterwards activity decreases slowly until 15 postnatal days, but subsequently continues to increase until 30 postnatal days. Activity of the particulate form increases until parturition day, until adulthood it remains constant with a small increase after 30 postnatal days) [Agirregoitia 2007]; liver (activity of soluble PGP I does not change significantly until 20 postnatal days, significant increase between 20-30 postnatal days. Significant decrease in the activity of the particulate form from embryonic day 22 to the fourth postnatal day, until 90 postnatal days activity remains constant) [Agirregoitia 2007]; lung (high activity of soluble PGP I during the first days of development, between 20-30 postnatal days activity decreases significantly) [Agirregoitia 2007]
Molecular weight in Rattus norvegicus: 260000 Da (gel filtration) [Taylor 1978]; 55000-65000 Da (enzyme from brain) [Awade 1994]; 240000 Da (enzyme from liver) [Awade 1994]; 260000 Da (enzyme from serum) [Awade 1994]
pH optimum in Rattus norvegicus: 6.5-8 (hydrolysis of thyrotrophic hormone releasing hormone) [Taylor 1978]; 6.5 [Bharadwaj 1992]; 6.5-8 [Awade 1994]
pH range in Rattus norvegicus: 5-8 (about 40% of maximal activity at pH 5.0 and at pH 8.0) [Bharadwaj 1992]
Purification in Rattus norvegicus: partial [Taylor 1978]
Application in Rattus norvegicus: analysis (application to N-terminal pyroglutamyl unblocking prior to Edman sequential degradation in peptide and protein sequencing) [Awade 1994]; medicine (diabetes mellitus affects the levels of hippocampal and hypothalamic PAP-I activities, which may change the metabolic control of its susceptible physiological peptide substrates in the brain) [Zambotti-Villela 2007]
Names used in Rattus norvegicus: pyrrolidone carboxyl peptidase [Vargas 1987]; PAP-I [Abe 2004b, Zambotti-Villela 2007]; pyroglutamyl aminopeptidase I [Abe 2004b]; pyroglutamyl type I aminopeptidase [Zambotti-Villela 2007]; PGP I [Agirregoitia 2007]; pyroglutamyl peptidase I [Agirregoitia 2007]

References:
[O'Connor 1985b] O'Connor, B.; O'Cuinn, G. Some properties of synaptosomal membrane-bound pyroglutamate aminopeptidase from guinea-pig brain (1985), Biochem. Soc. Trans., 3, 485-487.
[Tsuru 1984] Tsuru, D.; Nakamura, K.; Yoshimoto, T.; Fujiwara, K. Pyroglutamate-peptidase from Bacillus amyloliquefaciens. An improved purification method and some properties of the enzyme (1984), Biochim. Biophys. Acta, 791, 117-122.
[Fujiwara 1981a] Fujiwara, K.; Matsumoto, E.; Kitagawa, T.; Tsuru, D. Inactivation of pyroglutamyl aminopeptidase by N alpha-carbobenzoxy-L-pyroglutamyl chloromethyl ketone (1981), J. Biochem., 90, 433-437.
[Fujiwara 1981b] Fujiwara, K.; Kitagawa, T.; Tsuru, D. Inactivation of pyroglutamyl aminopeptidase by L-pyroglutamyl chloromethyl ketone (1981), Biochim. Biophys. Acta, 655, 10-16.
[Fujiwara 1980] Fujiwara, K.; Matsumoto, E.; Kitagawa, T.; Tsuru, D. N-alpha-Carbobenzoxy-pyroglutamyl-diazomethylketone as active-site-directed inhibitor for pyroglutamyl peptidase (1980), Biochim. Biophys. Acta, 702, 149-154.
[Fujiwara 1979] Fujiwara, K.; Kobayashi, R.; Tsuru, D. The substrate specificity of pyrrolidone carboxylyl peptidase from Bacillus amyloliquefaciens (1979), Biochim. Biophys. Acta, 570, 140-148.
[Taylor 1978] Taylor, W.L.; Dixon, J.E. Characterization of a pyroglutamate aminopeptidase from rat serum that degrades thyrotropin-releasing hormone (1978), J. Biol. Chem., 253, 6934-6940.
[Tsuru 1978] Tsuru, D.; Fujiwara, K.; Kado, K. Purification and characterization of L-pyrrolidonecarboxylate peptidase from Bacillus amyloliquefaciens (1978), J. Biochem., 84, 467-476.
[Odagaki 1999] Odagaki, Y.; Hayashi, A.; Okada, K.; Hirotsu, K.; Kabashima, T.; Ito, K.; Yoshimoto, T.; Tsuru, D.; Sato, M.; Clardy, J. The crystal structure of pyroglutamyl peptidase I from Bacillus amyloliquefaciens reveals a new structure for a cysteine protease (1999), Structure, 7, 399-411.
[Ogasahara 1998] Ogasahara, K.; Nakamura, M.; Nakura, S.; Tsunasawa, S.; Kato, I.; Yoshimoto, T.; Yutani, K. The unusually slow unfolding rate causes the high stability of pyrrolidone carboxyl peptidase from a hyperthermophile, Pyroccoccus furiosus: equilibrium and kinetic studies of guanidine hydrochloride-induced unfolding and refolding (1998), Biochemistry, 37, 17537-17544.
[Bharadwaj 1992] Bharadwaj, D.; Sinha Roy, M.; Saha, G.; Hati, R.N. Pyroglutamate aminopeptidase in rat submaxillary gland (1992), Indian J. Biochem. Biophys., 29, 442-444.
[Gallagher 1998] Gallagher, S.P.; O'Connor, B. A study of a highly specific pyroglutamyl aminopeptidase type-II from the membrane fraction of bovine brain (1998), Int. J. Biochem. Cell Biol., 30, 115-133.
[Awade 1994] Awade, A.C.; Cleuziat, P.; Gonzales, T.; Robert-Baudouy, J. Pyrrolidone carboxyl peptidase (Pcp): An enzyme that removes pyroglutamic acid (pGlu) from pGlu peptides and pGlu-proteins (1994), Proteins Struct. Funct. Genet., 20, 34-51.
[Sanchez 1996] Sanchez, B.; Alba, F.; Luna, J.D.; Martinez, J.M.; Prieto, I.; Ramirez, M. Pyroglutamyl peptidase I levels and their left-right distribution in the rat retina and hypothalamus are influenced by light-dark conditions (1996), Brain Res., 731, 254-257.
[Ramirez 1992] Ramirez, M.; Sanchez, B.; Arechaga, G.; Garcia, S.; Lardelli, P.; Venzon, D.; de Ganderias, J.M. Bilateral distribution of aminopeptidase activities in selected structures of a photoneuroendocrine circuit and other rat brain areas (1992), Exp. Clin. Endocrinol., 99, 59-63.
[Ramirez 1991] Ramirez, M.; Sanchez, B.; Arechaga, G.; Garcia, S.; Lardelli, P.; Venzon, D.; de Gandarias, J.M. Diurnal variation and left-right distribution of pyroglutamyl peptidase I activity in the rat brain and retina (1991), Acta Endocrinol., 125, 570-573.
[Charli 1989] Charli, J.L.; Mendez, M.; Vargas, M.A.; Cisneros, M.; Assai, M.; Joseph-Bravo, P.; Wilk, S. Pyroglutamyl peptidase II inhibition specifically increases recovery of TRH released from rat brain slices (1989), Neuropeptides, 14, 191-196.
[Scharfmann 1989] Scharfmann, R.; Morgat, J.L.; Aratan-Spire, S. Presence of a particulate thyrotropin-releasing hormone-degrading pyroglutamate aminopeptidase activity in rat liver (1989), Neuroendocrinology, 49, 442-448.
[Court 1987] Court, J.A.; McDermott, J.R.; Gibson, A.M.; Marshall, E.; Bloxham, C.A.; Perry, R.H.; Edwardson, J.A. Raised thyrotrophin-releasing hormone, pyroglutamylamino peptidase, and proline endopeptidase are present in the spinal cord of wobber mice but not in human motor neurone disease (1987), J. Neurochem., 49, 1084-1090.
[Vargas 1987] Vargas, M.; Mendez, M.; Cisneros, M.; Joseph-Bravo, P.; Charli, J.L. Regional distribution of the membrane-bound pyrrolidone carboxyl peptidase -degrading thyrotrophin-releasing hormone in rat brain (1987), Neurosci. Lett., 79, 311-314.
[Schilling 2002] Schilling, S.; Hoffmann, T.; Wermann, M.; Heiser, U.; Wasternack, C.; Demuth, H.U. Continuous spectrometric assays for glutaminyl cyclase activity (2002), Anal. Biochem., 303, 49-56.
[Kabashima 2001] Kabashima, T.; Li, Y.; Kanada, N.; Ito, K.; Yoshimoto, T. Enhancement of the thermal stability of pyroglutamyl peptidase I by introduction of an intersubunit disulfide bond (2001), Biochim. Biophys. Acta, 1547, 214-220.
[Ito 2001] Ito, K.; Inoue, T.; Takahashi, T.; Huang, H.S.; Esumi, T.; Hatakeyama, S.; Tanaka, N.; Nakamura, K.T.; Yoshimoto, T. The mechanism of substrate recognition of pyroglutamyl-peptidase I from Bacillus amyloliquefaciens as determined by X-ray crystallography and site-directed mutagenesis (2001), J. Biol. Chem., 276, 18557-18562.
[de Gandarias 2000] de Gandarias, J.M.; Irazusta, J.; Gil, J.; Varona, A.; Ortega, F.; Casis, L. Subcellular ontogeny of brain pyroglutamyl peptidase I (2000), Peptides, 21, 509-517.
[Larrinaga 2005] Larrinaga, G.; Callado, L.F.; Agirregoitia, N.; Varona, A.; Gil, J. Subcellular distribution of membrane-bound aminopeptidases in the human and rat brain (2005), Neurosci. Lett., 383, 136-140.
[Abe 2004a] Abe, K.; Saito, F.; Yamada, M.; Tokui, T. Pyroglutamyl aminopeptidase I, as a drug metabolizing enzyme, recognizes xenobiotic substrates containing L-2-oxothiazolidine-4-carboxylic acid (2004), Biol. Pharm. Bull., 27, 113-116.
[Abe 2004b] Abe, K.; Fukuda, K.; Tokui, T. Marginal involvement of pyroglutamyl aminopeptidase I in metabolism of thyrotropin-releasing hormone in rat brain (2004), Biol. Pharm. Bull., 27, 1197-1201.
[Carrera 2005] Carrera, M.P.; Ramirez-Exposito, M.J.; Valenzuela, M.T.; Garcia, M.J.; Mayas, M.D.; De Saavedra, J.M.; Sanchez, R.; Perez, M.C.; Martinez-Martos, J.M. Pyrrolidon (sic) carboxypeptidase activities in the hypothalamus-pituitary-thyroid and hypothalamus-pituitary-ovary axes of rats with mammary gland cancer induced by N-methyl nitrosourea (2005), Horm. Metab. Res., 37, 74-78.
[Zambotti-Villela 2007] Zambotti-Villela, L.; Yamasaki, S.C.; Villarroel, J.S.; Murena-Nunes, C.; Silveira, P.F. Prolyl, cystyl and pyroglutamyl peptidase activities in the hippocampus and hypothalamus of streptozotocin-induced diabetic rats (2007), Peptides, 28, 1586-1595.
[Agirregoitia 2007] Agirregoitia, N.; Casis, L.; Gil, J.; Ruiz, F.; Irazusta, J. Ontogeny of prolyl endopeptidase and pyroglutamyl peptidase I in rat tissues (2007), Regul. Pept., 139, 52-58.